Pathway: 3-phenylpropanoate degradation
Organism: Rhodococcus globerulus

Class: Aromatic compound metabolism

Member: 2,3-dihydroxyphenylpropionate/2,3-dihydroxicinnamic acid 1,2-dioxygenase, gene mhpB, UniProt O05146, EC 1.13.11.16
  3-(2,3-dihydroxyphenyl)propanoate + O2 = (2Z,4E)-2-hydroxy-6-oxonona-2,4-dienedioate + H(+) [RHEA:23840]
  (2E)-3-(2,3-dihydroxyphenyl)prop-2-enoate + O2 = (2Z,4E,7E)-2-hydroxy-6-oxonona-2,4,7-trienedioate + H(+) [RHEA:25054]
  Cofactors: Fe(2+)
  Function: Catalyzes the non-heme iron(II)-dependent oxidative cleavage of 2,3-dihydroxyphenylpropionic acid and 2,3-dihydroxicinnamic acid into 2-hydroxy-6-ketononadienedioate and 2-hydroxy-6-ketononatrienedioate, respectively.
  Evidence for the pathway: by sequence model
